Compound: 4-Isopropyl-3-methylphenol
KEGG compound C14741
Also called: 4-Isopropyl-m-cresol; o-Cymen-5y-ol

Properties
- Formula: C10H14O
- Exact mass: 150.1045
- Mol weight: 150.22

Classification
- Classification of Japanese OTC drugs > Agents for integumentary system > 54 Disinfectants (incl. special bandages)
- Classification of Japanese OTC drugs > Agents for integumentary system > 56 Purulent skin remedies

Cross-references
- CAS: 3228-02-2
- PubChem: 17395739
- NIKKAJI: J30.641J
